# ADM signalling
Organism: Mus musculus
Source: CellChatDB v2

Ligand -> receptor pairs (+ joins subunits):
1. Adm -> Calcr+Ramp1 (secreted signaling; PMID 33462236)
2. Adm -> Calcr+Ramp2 (secreted signaling; PMID 33462236)
3. Adm -> Calcr+Ramp3 (secreted signaling; PMID 33462236)

Ligand-side genes: Adm (Pro-adrenomedullin)
Receptor genes: Calcr (Calcitonin receptor); Ramp1 (Receptor activity-modifying protein 1); Ramp2 (Receptor activity-modifying protein 2); Ramp3 (Receptor activity-modifying protein 3)